Relations of Homo sapiens COX17 in Comparative Toxicogenomics Database, through Pathway Commons
This database curates links between chemicals and genes. Its gene-to-gene pairs are inferred by rule, often only because both genes are linked to the same chemical, so the cited papers may not show a direct effect.

COX17 has its expression controlled by PIK3CA [PMID 20453058].
COX17 has its state changed by OGA.
COX17 is affected by (+)-catechin [PMID 21882252]; (-)-epigallocatechin 3-gallate [PMID 22079256]; 17beta-estradiol [PMID 23019147]; 2-methylcholine [PMID 21179406]; 3-chloropropane-1,2-diol [PMID 27732882]; 4-(N-nitrosomethylamino)-1-(3-pyridyl)butan-1-one [PMID 21882252]; Gold [PMID 25523186]; Lactic Acid [PMID 30851411]; atrazine [PMID 22378314, 22982499, 25929836]; benzo[a]pyrene [PMID 21882252, 27901495]; butanal [PMID 30002397]; cadmium atom [PMID 24376830]; chloropicrin [PMID 26352163]; chromium(6+) [PMID 30690063]; copper(I) sulfide [PMID 24343031]; copper(II) sulfate [PMID 19549813, 22585802]; dicrotophos [PMID 28302478]; doxorubicin [PMID 26873546, 29803840]; enzyme inhibitor [PMID 23301498]; heptanal [PMID 30002397]; hexanal [PMID 30002397]; ivermectin [PMID 32959892]; nonanal [PMID 30002397]; octanal [PMID 30002397]; paracetamol [PMID 31059760, 33387578].
COX17 is affected by pentanal [PMID 30002397]; potassium chromate [PMID 22079256, 22714537]; propanal [PMID 30002397]; sodium arsenite [PMID 29361514, 34032870]; sunitinib [PMID 31533062]; tetraethylenepentamine [PMID 24343031]; tetrathiomolybdate(2-) [PMID 37290678]; thapsigargin [PMID 22378314]; zinc dichloride [PMID 18947441]; zoledronic acid [PMID 20977926].